Pathway figure: Tyrosol as a Neuroprotector: Strong Effects of a “Weak” Antioxidant
Paper: Tyrosol as a Neuroprotector: Strong Effects of a “Weak” Antioxidant. Mark B. Plotnikov, et al. Curr Neuropharmacol. 2021 Apr;19(4):434-448. PMC8206466, F1
Candidate Homo sapiens genes, from OCR of the figure and alias matching: SOD1, SOD2, BAX, BCL2, STAT3, CAT
Candidate Mus musculus genes, from OCR of the figure and alias matching: Sod1, Sod2, Bax, Bcl2, gp, Stat3, pr, Cat

Caption: Scheme of Tyr action mechanisms based on literature collected for this review. Despite a sufficient number of publications on the study of the antioxidant, anti-inflammatory, anti-apoptotic effects of Tyr, the studies performed on brain cells are sporadic and limited to studies conducted on cultures of neuronal cells [, ] and astrocytes [, ]. Therefore, the scheme reflecting the mechanisms of action of Tyr contains significant gaps that can be filled with the results of further studies. In neurons under conditions of oxidative stress, the action of Tyr is realized through up-regulation of anti-apoptotic proteins (Bcl-2 and Bcl-xl) и inhibition of apoptotic protein Bax translocation into mitochondria, which limits the release of cytochrome c and subsequent activation of the chain of caspase reactions, including a program of cell apoptosis. The downward trend in nNOS expression is manifested in a regular decrease in NO. Tyr significantly increases the expression of cytosolic SOD-1 and mitochondrial SOD-2, which reduces the severity of oxidative stress, and in an in vivo experiment on a global ischemia model can help reduce the content of lipid peroxidation products (conjugated dienes) in the brain tissue. In astrocytes under hypoxia/reoxygenation (as models of ischemia / recirculation) Tyr protects cultured astrocytes reduces ROS overproduction by increasing the activity of antioxidant enzymes (GR, GP, CAT), attenuates the released TNF-α and IL-6 from astrocyte via regulating of JNK. The reduction of cytokines from astrocyte might be due to its inhibition of astrocyte activation and regulation of the STAT3 signaling pathway since Tyr attenuates the expression level of GFAP and the phosphorylation of STAT3. At last, Tyr prevents the degradation of IκBα, which leads to the suppression of NF-κB function. + or - in the hexagon indicate the direction of Tyr action (activation or inhibition, respectively). (A higher resolution / colour version of this figure is available in the electronic copy of the article).
